cuticular wax biosynthesis

Organism: Arabidopsis thaliana
Source: AraCyc 15.0

Identifier: PWY-282
Pathway class: Epidermal Structures; Fatty Acid and Lipid Biosynthesis
Linked pathways: a very long chain fatty acyl-CoA -> very long chain fatty acid biosynthesis I
Evidence: experimental
References: PMID 10330468, 16980563, 18621978, 17905869

Summary:
Above-ground epidermal surfaces of vascular plants are covered by a lipophilic layer known as the cuticle. Plant cuticles are composed of cutin (cutin biosynthesis) and cuticular wax. The major components of cuticular wax are very long chain fatty acids (chain length is greater than 18 carbon) and very long chain fatty acid derived aldehydes, alkanes, secondary alcohols, ketones, primary alcohols, and wax esters. The composition of cuticular wax varies among species and even within species in different tissues and at different developmental stages.

Reaction steps:
1. a very long chain fatty acyl-CoA + NADPH + H+ => a very-long-chain aldehyde + coenzyme A + NADP+ (EC 1.2.1; RXN-1021)
   no enzyme is linked to this step in the database
2. a very-long-chain aldehyde => an alkane + carbon monoxide (EC 4.1.99.5; RXN-1025)
   enzyme: octadecanal decarbonylase, encoded by AT5G57800.1, AT1G02190.1; evidence: computational
   enzyme: fatty aldehyde decarbonylase, encoded by AT2G37700.3; evidence: computational
   enzyme: fatty aldehyde decarbonylase, encoded by CER1 (AT1G02205.3); evidence: experimental
3. an alkane => a secondary alcohol (RXN-1022)
   enzyme: midchain alkane hydroxylase, encoded by AT1G65340.1, AT4G32170.1, AT5G02900.1, AT5G52320.1, AT4G39490.1, AT2G23180.1, AT4G39510.1, AT5G51900.1, AT2G21910.1, AT1G66030.1, AT4G39500.2, AT1G47620.1, AT4G39480.1; evidence: computational
   enzyme: midchain alkane hydroxylase, encoded by AT1G57750.1; located in endoplasmic reticulum membrane; evidence: experimental, PMID 17905869
4. a secondary alcohol + an oxidized electron acceptor => a ketone + a reduced electron acceptor (EC 1.1.99; RXN-1023)
   no enzyme is linked to this step in the database
5. a very long chain fatty acyl-CoA + 2 NADPH + 2 H+ => a very long chain alcohol + 2 NADP+ + coenzyme A (EC 1.2.1; RXNQT-4192)
   enzyme: alcohol-forming fatty acyl-CoA reductase, encoded by CER4 (AT4G33790.1); located in endoplasmic reticulum membrane; evidence: computational, experimental, PMID 16980563
6. a very long chain alcohol + a long-chain acyl-CoA => a wax ester + coenzyme A (EC 2.3.1.75; RXNQT-4193)
   enzyme: long-chain-alcohol O-fatty-acyltransferase, encoded by AT1G72110.1, AT5G53390.1, AT2G43255.2; evidence: computational
   enzyme: wax ester synthase, encoded by AT2G38995.2, AT5G37300.4; evidence: computational
   enzyme: wax ester synthase, encoded by AT5G37300.1; located in endoplasmic reticulum membrane; evidence: experimental, PMID 18621978

Genes (24): CER3, AT2G37700, AT1G02190, CER1, CYP96A3, CYP96A2, CYP96A13, CYP96A4, CYP96A10, CYP96A1, CYP96A12, AT5G51900, CYP96A15, CYP96A5, CYP96A14P, CYP96A11, CYP96A8, CYP96A9, CER4, AT1G72110, FOP1, AT2G43255, AT2G38995, WSD1
